Zinc finger protein 16 (gene ZNF16, UniProt P17020, HMDBP14027); also called Zinc finger protein KOX9

Organism: Homo sapiens
Specific function: Acts as a transcriptional activator. Promotes cell proliferation by facilitating the cell cycle phase transition from the S to G2/M phase. Involved in both the hemin- and phorbol myristate acetate (PMA)-induced erythroid and megakaryocytic differentiation, respectively. Plays also a role as an inhibitor of cell apoptosis.
Domains: zf-C2H2 (PF00096)

Associated metabolites
Phorbol myristate

Gene Ontology
Biological process: cell division; positive regulation of cell cycle phase transition; cellular response to sodium dodecyl sulfate; positive regulation of megakaryocyte differentiation; positive regulation of kinase activity; positive regulation of erythrocyte differentiation; regulation of transcription from RNA polymerase II promoter; cell cycle; positive regulation of cell division; negative regulation of apoptotic process; positive regulation of cell proliferation
Cellular component: nucleoplasm; nucleolus; nucleus
Molecular function: metal ion binding; RNA polymerase II core promoter proximal region sequence-specific DNA binding; DNA-binding transcription factor activity, RNA polymerase II-specific

References
PMID 14702039, PMID 15489334, PMID 19608861, PMID 2288909, PMID 28112733, PMID 16628192, PMID 19763908, PMID 21468593, PMID 21874239